Glucosylceramides
organism not stated, Comparative Toxicogenomics Database, MeSH D005963

Interactions in context:
- [UGCG protein results in increased metabolism of Ceramides] which results in increased chemical synthesis of Glucosylceramides (PMID 21500096)
